Pathway figure: Signaling pathway and cell migration
Paper: From Oncogenic Signaling Pathways to Single-Cell Sequencing of Immune Cells: Changing the Landscape of Cancer Immunotherapy. Afshin Derakhshani, et al. Molecules. 2021 Apr;26(8):2278. PMC8071039, F4
Automatic matches of the figure's words to Homo sapiens gene names (unchecked): RHO, CTNNB1, IMPACT

Caption: Signaling pathway and cell migration. Metastasis is a multistep process that includes migration and invasion of cancer cells. Migration is regulated by adhesion receptors, chemokines, growth factors, and other stimulators. The figure was produced using Servier Medical Art (http://smart.servier.com/) (assessed on 2 January 2020).
